# 6-deoxy-6-sulfo-D-galactonate dehydratase
KEGG ortholog K28732
Symbol: sfcF
EC: 4.2.1.185

[Reactions catalysed]
- 6-Deoxy-6-sulfo-D-galactonate <=> 2-Dehydro-3,6-dideoxy-6-sulfo-D-galactonate + H2O (R13607)

[Pathways]
- Sulfoquinovose metabolism (map00566)

[Functional classification]
- Enzymes > 4. Lyases > 4.2  Carbon-oxygen lyases > 4.2.1  Hydro-lyases > 4.2.1.185  6-deoxy-6-sulfo-D-galactonate dehydratase

[Cross-references]
- COG: COG4948

[References]
- Stewart AWE et al. Tandem sulfofucolytic-sulfolactate sulfolyase pathway for catabolism of the rare sulfosugar sulfofucose. mBio 16:e0184025 (2025) PMID:40823846
